CHKB
Type: protein
Organism: Homo sapiens
Identifier: Q9Y259
Protein name: Choline/ethanolamine kinase

Targets:
1. CHKB up-regulates the quantity of O-phosphonatoethanaminium(1-) (small molecule) by chemical modification. PMID 29928787
2. CHKB up-regulates the quantity of choline phosphate(1-) (small molecule) by chemical modification. PMID 27149373
3. CHKB down-regulates the quantity of choline (small molecule) by chemical modification. PMID 27149373
4. CHKB down-regulates the quantity of ethanolaminium(1+) (small molecule) by chemical modification. PMID 29928787